# MAP kinase interacting serine/threonine kinase
KEGG ortholog K04372
Symbol: MKNK, MNK
EC: 2.7.11.1

Pathways
MAPK signaling pathway (map04010)
HIF-1 signaling pathway (map04066)
Insulin signaling pathway (map04910)

Functional classification
KEGG Orthology (KO) > Brite Hierarchies > Protein families: metabolism > Protein kinases
Enzymes > 2. Transferases > 2.7  Transferring phosphorus-containing groups > 2.7.11  Protein-serine/threonine kinases > 2.7.11.1  non-specific serine/threonine protein kinase
Protein kinases > Serine/threonine kinases: CAMK group > MAPKAPK family [OT]

Genes in model organisms
Homo sapiens (human): MKNK2, MKNK1
Mus musculus (house mouse): Mknk1, Mknk2
Drosophila melanogaster (fruit fly): Lk6
Caenorhabditis elegans (nematode): mnk-1
Rattus norvegicus (rat): Mknk2, Mknk1
Danio rerio (zebrafish): mknk2a, mknk2b, mknk1

References
Waskiewicz AJ et al. Mitogen-activated protein kinases activate the serine/threonine kinases Mnk1 and Mnk2. EMBO J 16:1909-20 (1997) PMID:9155017
Parra JL et al. Features of the catalytic domains and C termini of the MAPK signal-integrating kinases Mnk1 and Mnk2 determine their differing activities and regulatory properties. J Biol Chem 280:37623-33 (2005) doi:10.1074/jbc.M508356200
